3-tyramine
Mus musculus, Comparative Toxicogenomics Database, MeSH C028169

3-tyramine results in increased activity of protein:
- Taar1 (PMID 19725810)

Interactions in context:
- [3-tyramine results in increased activity of TAAR1 protein] which results in increased abundance of Cyclic AMP (PMID 19725810)
